# Bacterial chemotaxis
KEGG reference pathway map02030
Class: Cellular Processes > Cell motility

Chemotaxis is the process by which cells sense chemical gradients in their environment and then move towards more favorable conditions. In chemotaxis, events at the receptors control autophosphorylation of the CheA histidine kinase, and the phosphohistidine is the substrate for the response regulator CheY, which catalyzes the transfer of the phosphoryl group to a conserved aspartate. The resulting CheY-P can interact with the switch mechanism in the motor. This interaction causes a change in behavior, such as in direction or speed of rotation of flagella.

[Interactions and regulation]
* cheA activates cheY, cheB/cheBR and cheV by phosphorylation.
* cheB/cheBR activates and inhibits mcp group (mcp, tsr, tar, trg, tap) and aer by demethylation.
* aer activates the complex of cheW + cheA.
* mcp group activates the complex of cheW + cheA.
* cheY acts indirectly on the complex of fliN + fliM + fliG.
* cheY dissociates from cheC.
* cheC binds cheD.
* cheD activates mcp group and aer.
* The complex of fliN + fliM + fliG acts indirectly on the complex of motA + motB.
* cheR/cheBR activates and inhibits mcp group and aer by methylation.
* cheZ inhibits cheY by dephosphorylation.
* cheX inhibits cheY by dephosphorylation.
* fliN inhibits cheY by dephosphorylation.
* Maltose activates malE.
* malE activates tar.
* tar activates the complex of cheW + cheA.
* D-Ribose activates rbsB.
* rbsB activates trg.
* trg activates the complex of cheW + cheA.
* D-Galactose activates mglB.
* mglB activates trg.
* Dipeptide activates dppA.
* dppA activates tap.
* tap activates the complex of cheW + cheA.
* Serine activates tsr.
* tsr activates the complex of cheW + cheA.
* L-Aspartate activates tar.

[Orthologs on the map]
* chemotaxis protein methyltransferase CheR (cheR, K00575) [EC 2.1.1.80]: E. coli cheR
* flagellar motor switch protein FliG (fliG, K02410): E. coli fliG
* flagellar motor switch protein FliM (fliM, K02416): E. coli fliM
* flagellar motor switch protein FliN (fliN, K02417): E. coli fliN
* chemotaxis protein MotA (motA, K02556): E. coli motA
* chemotaxis protein MotB (motB, K02557): E. coli motB
* methyl-accepting chemotaxis protein (mcp, K03406)
* two-component system, chemotaxis family, sensor kinase CheA (cheA, K03407) [EC 2.7.13.3]: E. coli cheA
* purine-binding chemotaxis protein CheW (cheW, K03408): E. coli cheW
* chemotaxis protein CheX (cheX, K03409)
* chemotaxis protein CheC (cheC, K03410)
* chemotaxis protein CheD (cheD, K03411) [EC 3.5.1.44]
* two-component system, chemotaxis family, protein-glutamate methylesterase/glutaminase (cheB, K03412) [EC 3.1.1.61, 3.5.1.44]: E. coli cheB
* two-component system, chemotaxis family, chemotaxis protein CheY (cheY, K03413): E. coli cheY
* chemotaxis protein CheZ (cheZ, K03414): E. coli cheZ
* two-component system, chemotaxis family, chemotaxis protein CheV (cheV, K03415)
* aerotaxis receptor (aer, K03776): E. coli aer
* methyl-accepting chemotaxis protein I, serine sensor receptor (tsr, K05874): E. coli tsr
* methyl-accepting chemotaxis protein II, aspartate sensor receptor (tar, K05875): E. coli tar
* methyl-accepting chemotaxis protein III, ribose and galactose sensor receptor (trg, K05876): E. coli trg
* methyl-accepting chemotaxis protein IV, peptide sensor receptor (tap, K05877): E. coli tap
* maltose/maltodextrin transport system substrate-binding protein (malE, K10108): E. coli malE
* ribose transport system substrate-binding protein (rbsB, K10439): E. coli rbsB
* methyl-galactoside transport system substrate-binding protein (mglB, K10540): E. coli mglB
* dipeptide transport system substrate-binding protein (dppA, K12368): E. coli dppA
* two-component system, chemotaxis family, CheB/CheR fusion protein (cheBR, K13924) [EC 2.1.1.80, 3.1.1.61]

[Compounds]
* L-Aspartate (C00049)
* Dipeptide (C00107)
* D-Ribose (C00121)
* D-Galactose (C00124)
* Maltose (C00208)
* Serine (C00716)

[Related pathways]
* Flagellar assembly (map02040)

[Cross-references]
* GO: 0006935

[References]
* Kristich CJ and Ordal GW. Bacillus subtilis CheD is a chemoreceptor modification enzyme required for chemotaxis. J Biol Chem 277:25356-62 (2002) doi:10.1074/jbc.M201334200
* Kirby JR et al. CheC is related to the family of flagellar switch proteins and acts independently from CheD to control chemotaxis in Bacillus subtilis. Mol Microbiol 42:573-85 (2001) doi:10.1046/j.1365-2958.2001.02581.x
* Szurmant H et al. Bacillus subtilis hydrolyzes CheY-P at the location of its action, the flagellar switch. J Biol Chem 278:48611-6 (2003) doi:10.1074/jbc.M306180200
* Szurmant H et al. Bacillus subtilis CheC and FliY are members of a novel class of CheY-P-hydrolyzing proteins in the chemotactic signal transduction cascade. J Biol Chem 279:21787-92 (2004) doi:10.1074/jbc.M311497200
* Yoshihara S et al. Mutational analysis of genes involved in pilus structure, motility and transformation competency in the unicellular motile cyanobacterium Synechocystis sp. PCC 6803. Plant Cell Physiol 42:63-73 (2001) doi:10.1093/pcp/pce007
* Darzins A. The pilG gene product, required for Pseudomonas aeruginosa pilus production and twitching motility, is homologous to the enteric, single-domain response regulator CheY. J Bacteriol 175:5934-44 (1993) PMID:8104179
* Szurmant H and Ordal GW. Diversity in chemotaxis mechanisms among the bacteria and archaea. Microbiol Mol Biol Rev 68:301-19 (2004) doi:10.1128/MMBR.68.2.301-319.2004
* Rao CV et al. The three adaptation systems of Bacillus subtilis chemotaxis. Trends Microbiol 16:480-7 (2008) doi:10.1016/j.tim.2008.07.003
* Muff TJ and Ordal GW. The diverse CheC-type phosphatases: chemotaxis and beyond. Mol Microbiol 70:1054-61 (2008) doi:10.1111/j.1365-2958.2008.06482.x
* Miller LD et al. Diversity in bacterial chemotactic responses and niche adaptation. Adv Appl Microbiol 66:53-75 (2009) doi:10.1016/S0065-2164(08)00803-4
* PubMed ids linked to this entry: 11158445, 11722727, 12011078, 12920116, 14749334, 15187186, 18774298, 18990184, 19203648, 8104179
